probable dehydrogenase (PA4100)

Organism: Pseudomonas aeruginosa PAO1
Location: Cytoplasmic Membrane
General function: oxidation-reduction process, alcohol metabolic process
Specific function: flavin adenine dinucleotide binding, oxidoreductase activity, acting on CH-OH group of donors, choline dehydrogenase activity

Gene Ontology
Function: flavin adenine dinucleotide binding; oxidoreductase activity, acting on CH-OH group of donors; choline dehydrogenase activity
Process: oxidation-reduction process; alcohol metabolic process